# Onvansertib fumarate (USAN)
KEGG drug D11459

## Properties
- Formula: C24H27F3N8O3. C4H4O4
- Exact mass: 648.2268
- Mol weight: 648.59

## Efficacy
- Antineoplastic, Polo-like kinase inhibitor

## Targets
- PLK1

## Pathways of the targets
- Cell cycle (hsa04110)

## Classification
- Target-based classification of drugs > Protein kinases > Serine/threonine kinases > Other > PLK1

## Comment
- Chemical structure group: DG03017

## Cross-references
- CAS: 1263293-37-3
- PubChem: 384585436
